Hydrogen sulfide biosynthesis in Pseudomonas aeruginosa (strain LESB58)

Class: Sulfur metabolism

Sub-pathway: sulfite from sulfate
Member: Adenosine 5'-phosphosulfate reductase, gene cysH (PLES_35731), UniProt B7VBC3, EC 1.8.4.10
  [thioredoxin]-disulfide + sulfite + AMP + 2 H(+) = adenosine 5'-phosphosulfate + [thioredoxin]-dithiol [RHEA:21976]
  Cofactors: [4Fe-4S] cluster
  Location: Cytoplasm
  Evidence for the pathway: by sequence model
Step 1 of 3: Sulfate adenylyltransferase subunit 2, gene cysD (PLES_48221), UniProt B7UZY2, EC 2.7.7.4
  sulfate + ATP + H(+) = adenosine 5'-phosphosulfate + diphosphate [RHEA:18133]
  Evidence for the pathway: by sequence model
